Pathway figure: Wnt/Beta-catenin signaling therapeutic targets
Paper: Modulation of Inflammatory Responses by Wnt/β-Catenin Signaling in Dendritic Cells: A Novel Immunotherapy Target for Autoimmunity and Cancer. Amol Suryawanshi, et al. Front Immunol. 2016;7:460. PMC5081350, Figure 3
Automatic matches of the figure's words to Homo sapiens gene names (unchecked): GSK3B, TNKS, BCL9

Caption: Potential Wnt/β-catenin signaling therapeutic targets. Inhibition of the canonical Wnt/β-catenin pathway may occur via targeting a number of the pathway’s elements. Wnt ligand antagonists include SFRP, WIF, or mAbs generated against the ligands. Frizzled receptor interaction inhibition may occur through the administration of Fzd mAbs as well. DKK1 has been shown to elicit inhibition of LRP co-receptor function. Disheveled (DVL) interactions with Wnt signaling receptors may also be inhibited via FJ9, Bio 3289-8625, or NSC668036. Downstream inhibition may occur through inhibition of β-catenin and TCF/LEF interactions by a number of different inhibitors. Other Wnt signaling-activating components that may be inhibited include TNKS, an inhibitor of axin stability, and PORCN, a stimulator of Wnt secretion. Inhibition of this pathway may also be the result of the presence of activators of elements that regulate the functions of this pathway that induce the upregulation or increase in function of these regulatory elements. Such activators include those targeting the Ser/Thr kinases CK1α (IC261 and pyrvinium) and GSK3β (lithium, CT99021, and BIO), the axin scaffolding protein (SKL2000), or β-Trcp (Δ2G, STG28). Abbreviations: SFRP, secreted frizzled-related protein-1; WIF, Wnt inhibitory protein; Fzd, Frizzled; mAbs, monoclonal antibodies; DKK1, Dickkopf-related protein 1; LRP, low-density lipoprotein receptor-related protein; TCF/LEF, T cell factor/lymphoid enhancer factor; TNKS, tankyrase 1; PORCN, porcupine; CK1α, casein kinase 1α; GSK3β, glycogen synthase kinase 3β; β-Trcp, β-transducin repeat-containing protein.
